AKT phosphorylates USP4
AKT and DUBs: a bidirectional relationship. Valentina Serratore, et al. Cell Mol Biol Lett. 2025;30(NA). PMC12232702, F5

AKT phosphorylates USP4. Phosphorylation of USP4 on Ser445 promotes its export from the nucleus by binding to 14-3-3 proteins and subsequent deubiquitination of its substrates. In this way, USP4 can modulate TGFβ, NF-κB, and the Wnt signaling pathways in various physiological and pathological contexts, as described in the text. Moreover, stabilization of PRL-3 and TRAF6 may exert a positive feedback loop leading to activation of AKT. Created with BioRender.com

Candidate Homo sapiens genes, from OCR of the figure and alias matching: TRAF2, TRAF6, SMAD4, RHEB, TBR1, USP4
